Zinc finger protein 346 (gene ZNF346, UniProt Q9UL40, HMDBP10916, locus 5q35.2); also called Just another zinc finger protein

Organism: Homo sapiens
Location: Nucleus; Cytoplasm; nucleolus
General function: Involved in zinc ion binding
Specific function: Binds to dsRNA and DNA

Associated metabolites
Zinc

Gene Ontology
Component: intracellular; cell part
Function: cation binding; nucleic acid binding; zinc ion binding; transition metal ion binding; binding; metal ion binding; ion binding

References
PMID 14702039, PMID 15489334, PMID 19413330, PMID 17974005, PMID 15254228, PMID 10488071